EC 2.4.1.B78: flavonol-3-O-glucoside glucosyltransferase (1-6 bonding) (BRENDA)
Reaction: UDP-glucose + a flavonol 3-O-beta-D-glucoside = UDP + a flavonol 3-O-beta-D-glucosyl-(1->6)-beta-D-glucoside
Class: Transferases > Glycosyltransferases > Hexosyltransferases
Synonyms: 3G6''Gt, Fg1, Glyma20g33810, UGT79A7
MetaCyc pathways: kaempferol gentiobioside biosynthesis; kaempferol glycoside biosynthesis (Arabidopsis)

Protein in Glycine max: FG1 (I1NHV6) [Rojas Rodas 2016]
Substrates and products in Glycine max: F3G''Gt shows a broad activity for kaempferol/quercetin 3-O-glucoside/galactoside derivatives. F3G''Gt has a higher preference for UDP-glucose than for UDP-galactose, with only 7.5 % activity relative to that for UDP-glucose. No substrates: UDP-arabinose and UDP-glucuronic acid [Rojas Rodas 2016]; UDP-galactose + kaempferol 3-O-glucoside -> UDP + kaempferol 3-O-beta-D-galactosyl-(1->6)-beta-D-glucoside [Rojas Rodas 2016]; UDP-glucose + kaempferol 3-O-beta-D-glucoside-7-O-rhamnoside -> UDP + kaempferol 3-O-beta-D-glucosyl-(1->6)-beta-D-glucoside-7-O-rhamnoside [Rojas Rodas 2016]; UDP-glucose + kaempferol 3-O-beta-D-glucosyl-(1->2)-beta-D-glucoside -> UDP + kaempferol 3-O-beta-D-glucosyl-(1->6)-beta-D-glucosyl-(1->2)-beta-D-glucoside [Rojas Rodas 2016]; UDP-glucose + kaempferol 3-O-galactoside -> UDP + kaempferol 3-O-beta-D-glucosyl-(1->6)-beta-D-galactoside [Rojas Rodas 2016]; UDP-glucose + kaempferol 3-O-glucoside -> UDP + kaempferol 3-O-beta-D-glucosyl-(1->6)-beta-D-glucoside [Rojas Rodas 2016]; UDP-glucose + quercetin 3-O-galactoside -> UDP + quercetin 3-O-beta-D-galactosyl-(1->6)-beta-D-glucoside [Rojas Rodas 2016]; UDP-glucose + quercetin 3-O-glucoside -> UDP + quercetin 3-O-beta-D-glucosyl-(1->6)-beta-D-glucoside [Rojas Rodas 2016]
Source tissue in Glycine max: cotyledon (low expression level) [Rojas Rodas 2016]; leaf [Rojas Rodas 2016]; petal (flower petal, high expression level) [Rojas Rodas 2016]; root (low expression level) [Rojas Rodas 2016]
Cloning in Glycine max: expression in Escherichia coli [Rojas Rodas 2016]
Names used in Glycine max: 3G6''Gt [Rojas Rodas 2016]; Fg1 [Rojas Rodas 2016]; Glyma20g33810 [Rojas Rodas 2016]; UGT79A7 [Rojas Rodas 2016]

References:
[Rojas Rodas 2016] Rojas Rodas, F.; Di, S.; Murai, Y.; Iwashina, T.; Sugawara, S.; Mori, T.; Nakabayashi, R.; Yonekura-Sakakibara, K.; Saito, K.; Takahashi, R. Cloning and characterization of soybean gene Fg1 encoding flavonol 3-O-glucoside/galactoside (1?6) glucosyltransferase (2016), Plant Mol. Biol., 92, 445-456 .